Hand2 (MGI:MGI:103580)
GO-CAM causal activity model. Organism: Mus musculus.

Annotated activities:
- Hand2 has E-box binding [PMID 20144608]
- Hand2 acts causally upstream of or within apoptotic process involved in heart morphogenesis [PMID 11784028]
- Hand2 acts causally upstream of or within tongue development [PMID 17531968]
- Hand2 acts causally upstream of or within negative regulation of DNA-templated transcription [PMID 19144722]
- Hand2 acts causally upstream of or within neural crest cell development (occurs in 2nd branchial arch mesenchyme derived from neural crest) [PMID 9671575]
- Hand2 acts causally upstream of or within roof of mouth development (results in development of palatal shelf) [PMID 19341725]
- Hand2 acts causally upstream of or within odontogenesis of dentin-containing tooth [PMID 17764670]
- Hand2 acts causally upstream of or within neural crest cell development (occurs in 4th branchial arch mesenchyme derived from neural crest) [PMID 9671575]
- Hand2 acts causally upstream of or within negative regulation of apoptotic process [PMID 19341725]
- Hand2 acts causally upstream of or within neural crest cell development (occurs in 3rd branchial arch mesenchyme derived from neural crest) [PMID 9671575]
- Hand2 acts causally upstream of or within embryonic digit morphogenesis [PMID 12070084]
- Hand2 acts causally upstream of or within mesenchymal cell proliferation (occurs in primary palate mesenchyme) [PMID 19341725]
- Hand2 acts causally upstream of or within primary palate development [PMID 17531968]
- Hand2 acts causally upstream of or within positive regulation of transcription by RNA polymerase II [PMID 20144608]
- Hand2 acts causally upstream of or within coronary artery morphogenesis (occurs in embryo) [PMID 21350214]
- Hand2 acts causally upstream of or within heart looping [PMID 9171826]
- Hand2 acts causally upstream of or within negative regulation of osteoblast differentiation [PMID 19144722]
- Hand2 acts causally upstream of or within adult heart development (results in development of heart) [PMID 9171826]
- Hand2 acts causally upstream of or within regulation of DNA-templated transcription [PMID 15351717]
- Hand2 acts causally upstream of or within in utero embryonic development [PMID 9171826]
- Hand2 acts causally upstream of or within heart morphogenesis [PMID 11784028]
- Hand2 acts causally upstream of or within visceral serous pericardium development (results in development of embryo) [PMID 21350214]
- Hand2 acts causally upstream of or within cell proliferation involved in outflow tract morphogenesis (occurs in outflow tract) [PMID 20144608]
- Hand2 acts causally upstream of or within heart development (results in development of primitive ventricle) [PMID 15576406]
- Hand2 acts causally upstream of or within cartilage morphogenesis [PMID 17764670]
- Hand2 acts causally upstream of or within peripheral nervous system neuron development [PMID 16145670]
- Hand2 acts causally upstream of or within positive regulation of DNA-templated transcription [PMID 12070084]
- Hand2 acts causally upstream of or within neural crest cell development (occurs in 1st branchial arch mandibular component mesenchyme derived from neural crest) [PMID 9671575]
- Hand2 acts causally upstream of or within neural crest cell development (occurs in 1st branchial arch maxillary component mesenchyme derived from neural crest) [PMID 9671575]
- Hand2 acts causally upstream of or within suckling behavior [PMID 17531968]
- Hand2 acts causally upstream of or within determination of heart left/right asymmetry [PMID 9576835]
- Hand2 acts causally upstream of or within mesenchyme development (results in development of mandible) [PMID 17764670]
- Hand2 acts causally upstream of or within cardiac neural crest cell migration involved in outflow tract morphogenesis (occurs in outflow tract) [PMID 20144608]
- Hand2 acts causally upstream of or within negative regulation of DNA binding [PMID 19144722]
- Hand2 acts causally upstream of or within sympathetic nervous system development [PMID 16145670]
- Hand2 acts causally upstream of or within roof of mouth development [PMID 17531968]
- Hand2 has protein binding; input Nkx2-5 [PMID 12392994]
- Hand2 has protein binding; input Tcf4 [PMID 15351717]
- Hand2 has protein binding; input Tcf3 [PMID 12070084]
- Hand2 has protein binding; input Tcf12 [PMID 15351717]
- Hand2 has sequence-specific DNA binding [PMID 12070084]
- Hand2 has transcription factor binding; input Runx2 [PMID 19144722]
Other statements:
- Hand2 (located in nucleus) [PMID 19144722]